NDUFB5 (NADH dehydrogenase (ubiquinone) 1 beta subcomplex, 5, 16kDa)
Signalling relations curated in SPIKE. Organism: Homo sapiens.

- Member of: HP subcomplex (complex)